Text mining of the figure suggests these Mus musculus genes: Ido1, Ido2, oh

Caption: Metabolic pathway of L-Tryptophan.
Paper: Indoleamine 2, 3-dioxygenase 1 inhibitory compounds from natural sources. Ying Tan, et al. Front Pharmacol. 2022;13:1046818. PMC9672321, F1
Pathway figure: Indoleamine 2, 3-dioxygenase 1 inhibitory compounds from natural sources
